Reaction: Hydroxypyruvate + CO2 <=> Dihydroxyfumarate
KEGG reaction R01390

## Equation
Hydroxypyruvate + CO2 <=> Dihydroxyfumarate

## Compounds
CO2 (C00011, CO2)
Hydroxypyruvate (C00168, C3H4O4)
Dihydroxyfumarate (C00975, C4H4O6)

## Substrate-product pairs
Hydroxypyruvate / Dihydroxyfumarate (RC03115)

## Pathways
Glyoxylate and dicarboxylate metabolism (map00630)

## Comment
non-enzymatic
